mitochondrial outer membrane translocase complex
Organism: Saccharomyces cerevisiae S288C
Source: CYC2008 curated catalogue

Subunits:
- TOM20
- TOM22
- TOM40
- TOM5
- TOM6
- TOM7
- TOM70

Method: Affinity Capture-Western,Co-purification
References: PMID 9774667